MNXR145408: Lactose transport via PEP:Pyr PTS

Reaction: alpha-lactose [side 1] + phosphoenolpyruvate [side 2] = lactose 6-phosphate [side 2] + pyruvate [side 2]
Mass and charge balanced. Transport between compartments.

The same reaction in each source database:
- ModelSEED rxn10865 (Lactose transport via PEP:Pyr PTS; LACpts): Phosphoenolpyruvate [inside] + LACT [outside] = Pyruvate [inside] + Lactose-6-phosphate [inside]
- VMH LACpts: Phosphoenolpyruvate [cytosol] + Lactose [extracellular] => Pyruvate [cytosol] + Lactose 6-phosphate [cytosol]
- VMH LACptspp: Phosphoenolpyruvate [cytosol] + Lactose [periplasm] => Pyruvate [cytosol] + Lactose 6-phosphate [cytosol]
